Curated chemical-gene interactions, Comparative Toxicogenomics Database
Organism: Ovis aries

The compound results in decreased expression of protein:
- INS (PMID 8582860)

Compound: Chromium (MeSH D002857)
